# [histone H3]-trimethyl-L-lysine4 demethylase
KEGG ortholog K11446
Symbol: KDM5, JARID1
EC: 1.14.11.67

Diseases
* X-linked syndromic intellectual developmental disorder (H00658)
* Autosomal recessive intellectual developmental disorder (H00768)
* Neurodevelopmental disorder with histone modification defect (H02803)

Functional classification
* KEGG Orthology (KO) > Brite Hierarchies > Protein families: metabolism > Protein phosphatases and associated proteins
* KEGG Orthology (KO) > Brite Hierarchies > Protein families: genetic information processing > Chromosome and associated proteins
* Enzymes > 1. Oxidoreductases > 1.14  Acting on paired donors, with incorporation or reduction of molecular oxygen > 1.14.11  With 2-oxoglutarate as one donor, and incorporation of one atom of oxygen into each donor > 1.14.11.67  [histone H3]-trimethyl-L-lysine4 demethylase
* Protein phosphatases and associated proteins > Protein serine/threonine phosphatases > Phosphoprotein phosphatases (PPPs) > Protein phosphatase-1 > PP1-interacting proteins (PIPs)
* Chromosome and associated proteins > Eukaryotic type > Histone modification proteins > Histone demethylases

Genes in model organisms
* Homo sapiens (human): KDM5B, KDM5A, KDM5C, KDM5D
* Mus musculus (house mouse): Kdm5c, Kdm5d, Kdm5a, Kdm5b
* Drosophila melanogaster (fruit fly): Kdm5
* Caenorhabditis elegans (nematode): rbr-2
* Saccharomyces cerevisiae (budding yeast): JHD2
* Arabidopsis thaliana (thale cress): PKDM7D, JMJ18, AT1G63490, MEE27, AT2G38950, JMJ14
* Rattus norvegicus (rat): Kdm5d, Kdm5b, Kdm5a, Kdm5c
* Danio rerio (zebrafish): kdm5a, kdm5ba, kdm5bb, kdm5c
* Oryza sativa japonica (Japanese rice): JMJ703, 4338351, 9271593

Cross-references
* GO: 0032453

References
* Christensen J et al. RBP2 belongs to a family of demethylases, specific for tri-and dimethylated lysine 4 on histone 3. Cell 128:1063-76 (2007) doi:10.1016/j.cell.2007.02.003
* Iwase S et al. The X-linked mental retardation gene SMCX/JARID1C defines a family of histone H3 lysine 4 demethylases. Cell 128:1077-88 (2007) doi:10.1016/j.cell.2007.02.017
